L-methionine biosynthesis via de novo pathway in Bordetella parapertussis (strain 12822 / ATCC BAA-587 / NCTC 13253)

Class: Amino-acid biosynthesis

Sub-pathway: L-methionine from L-homocysteine (MetE route)
Step 1 of 1: 5-methyltetrahydropteroyltriglutamate--homocysteine methyltransferase, gene metE (BPP2636), UniProt Q7W791, EC 2.1.1.14
  5-methyltetrahydropteroyltri-L-glutamate + L-homocysteine = tetrahydropteroyltri-L-glutamate + L-methionine [RHEA:21196]
  Cofactors: Zn(2+)
  Evidence for the pathway: by sequence model

Sub-pathway: O-succinyl-L-homoserine from L-homoserine
Step 1 of 1: Homoserine O-succinyltransferase, gene metXS (BPP4083), UniProt Q7W3F8, EC 2.3.1.46
  L-homoserine + succinyl-CoA = O-succinyl-L-homoserine + CoA [RHEA:22008]
  Location: Cytoplasm
  Evidence for the pathway: by sequence model
